Hypothetical model for AVP concentration-dependent transitions between Ca2+ entry and Ca2+ release
Vasopressin-induced vasoconstriction: two concentration-dependent signaling pathways. Kyle K. Henderson, et al. J Appl Physiol. ;102(4):1402-1409. PMC2580829, F8

Hypothetical model for AVP concentration-dependent transitions between Ca2+ entry and Ca2+ release. Picomolar AVP concentrations induce voltage-sensitive Ca2+ entry via PKC activation and inhibition of voltage-activated K+ channels (Kv) (light shaded box). Nanomolar concentrations of AVP acutely activate the well-established AVP signaling pathway, which is dependent on phospholipase C (PLC) activation and inositol 1,4,5-trisphosphate (IP3)-mediated Ca2+ release (dark shaded box). Prolonged nanomolar AVP stimulation (30 min) activates nonselective cation channels (NSCC), via diacylglycreol (DAG), which leads to membrane depolarization (ΔEm) and voltage-sensitive Ca2+ entry. Inhibition of PKC would block downstream signaling pathways (dashed lines). V1a, V1a vasopressin receptor; PLD, phospholipase D; VSCC, voltage-sensitive L-type Ca2+ channels; Gq, G protein alpha q subunit.

Text mining of the figure suggests these Homo sapiens genes: PLCB3, PLCB2, AVP, PLD6, PLCB4, PLCE1, PLD5, PLCD1, PLCB1, PRKCE, PLD1, PRKCG, PRKCB, PLCD3, PLD2, PLD3, PRKCZ, PLCG1, PRKCQ, PLD4, PRKD3, PRKCH, PRKCD, PLCZ1, PLCG2, PRKCI, PRKCA, PLCD4
